FEV (Homo sapiens): relations recorded in Comparative Toxicogenomics Database

FEV is affected by aflatoxin B1 [PMID 27153756]; benzo[a]pyrene [PMID 27901495]; sarin [PMID 19522546]; sodium arsenite [PMID 28589171].